Pathway: peptidoglycan biosynthesis
Organism: Rhizobium leguminosarum bv. trifolii (strain WSM2304)

Class: Cell wall biogenesis

Member: Phospho-N-acetylmuramoyl-pentapeptide-transferase, gene mraY (Rleg2_2597), UniProt B5ZWJ7, EC 2.7.8.13
  UDP-N-acetyl-alpha-D-muramoyl-L-alanyl-gamma-D-glutamyl-meso-2,6-diaminopimeloyl-D-alanyl-D-alanine + di-trans,octa-cis-undecaprenyl phosphate = di-trans,octa-cis-undecaprenyl diphospho-N-acetyl-alpha-D-muramoyl-L-alanyl-D-glutamyl-meso-2,6-diaminopimeloyl-D-alanyl-D-alanine + UMP [RHEA:28386]
  Cofactors: Mg(2+)
  Location: Cell inner membrane; Multi-pass membrane protein
  Function: Catalyzes the initial step of the lipid cycle reactions in the biosynthesis of the cell wall peptidoglycan: transfers peptidoglycan precursor phospho-MurNAc-pentapeptide from UDP-MurNAc-pentapeptide onto the lipid carrier undecaprenyl phosphate, yielding undecaprenyl-pyrophosphoryl-MurNAc-pentapeptide, known as lipid I.
  Evidence for the pathway: by sequence model
Member: Biosynthetic peptidoglycan transglycosylase, gene mtgA (Rleg2_3828), UniProt B5ZU97, EC 2.4.99.28
  [GlcNAc-(1->4)-Mur2Ac(oyl-L-Ala-gamma-D-Glu-L-Lys-D-Ala-D-Ala)](n)-di-trans,octa-cis-undecaprenyl diphosphate + beta-D-GlcNAc-(1->4)-Mur2Ac(oyl-L-Ala-gamma-D-Glu-L-Lys-D-Ala-D-Ala)-di-trans,octa-cis-undecaprenyl diphosphate = [GlcNAc-(1->4)-Mur2Ac(oyl-L-Ala-gamma-D-Glu-L-Lys-D-Ala-D-Ala)](n+1)-di-trans,octa-cis-undecaprenyl diphosphate + di-trans,octa-cis-undecaprenyl diphosphate + H(+) [RHEA:23708]
  Location: Cell inner membrane; Single-pass membrane protein
  Function: Peptidoglycan polymerase that catalyzes glycan chain elongation from lipid-linked precursors.
  Evidence for the pathway: by sequence model
Member: UDP-N-acetylglucosamine 1-carboxyvinyltransferase, gene murA (Rleg2_0237), UniProt B5ZPM0, EC 2.5.1.7
  phosphoenolpyruvate + UDP-N-acetyl-alpha-D-glucosamine = UDP-N-acetyl-3-O-(1-carboxyvinyl)-alpha-D-glucosamine + phosphate [RHEA:18681]
  Location: Cytoplasm
  Function: Cell wall formation. Adds enolpyruvyl to UDP-N-acetylglucosamine.
  Evidence for the pathway: by sequence model
Member: UDP-N-acetylenolpyruvoylglucosamine reductase, gene murB (Rleg2_2592), UniProt B5ZWJ2, EC 1.3.1.98
  UDP-N-acetyl-alpha-D-muramate + NADP(+) = UDP-N-acetyl-3-O-(1-carboxyvinyl)-alpha-D-glucosamine + NADPH + H(+) [RHEA:12248]
  Cofactors: FAD
  Location: Cytoplasm
  Function: Cell wall formation.
  Evidence for the pathway: by sequence model
Member: UDP-N-acetylglucosamine--N-acetylmuramyl-(pentapeptide) pyrophosphoryl-undecaprenol N-acetylglucosamine transferase, gene murG (Rleg2_2594), UniProt B5ZWJ4, EC 2.4.1.227
  di-trans,octa-cis-undecaprenyl diphospho-N-acetyl-alpha-D-muramoyl-L-alanyl-D-glutamyl-meso-2,6-diaminopimeloyl-D-alanyl-D-alanine + UDP-N-acetyl-alpha-D-glucosamine = di-trans,octa-cis-undecaprenyl diphospho-[N-acetyl-alpha-D-glucosaminyl-(1->4)]-N-acetyl-alpha-D-muramoyl-L-alanyl-D-glutamyl-meso-2,6-diaminopimeloyl-D-alanyl-D-alanine + UDP + H(+) [RHEA:31227]
  Location: Cell inner membrane; Peripheral membrane protein; Cytoplasmic side
  Evidence for the pathway: by sequence model
